An Arabidopsis kinase cascade influences auxin-responsive cell expansion
An Arabidopsis kinase cascade influences auxin-responsive cell expansion. Tara A. Enders, et al. Plant J. ;92(1):68-81. PMC5605409, Figure 7

Interactions between MKK3, MPK1, RBK1, and ROP proteins, combined with the altered auxin responsiveness of mutants defective in these signaling components, suggests a pathway for modulating of auxin-responsive cell expansion. In this pathway, MKK3 phosphorylates and activates MPK1, MPK1 phosphorylates and activates RBK1, and RBK1 phosphorylates ROP, likely leading to altered ROP activity. We hypothesize four potential mechanisms of phosphorylation-mediated regulation of ROP activity: 1) Phosphorylated ROP displays altered affinity for RIC effector proteins, leading to downstream effects such as altered cytoskeleton organization; 2) ROP phosphorylated increases ROP affinity for GDIs, leading to decreased ROP localization at the plasma membrane; 3) Phosphorylated ROP displays increased affinity for GAPs, leading to an accumulation of the inactive GDP-bound form of ROP proteins; 4) Phosphorylated ROP displays decreased affinity for ROP GEFs, leading to an accumulation of the inactive GDP-bound form of ROP.
